3 reactions in ModelSEED biochemistry, ordered through shared intermediates.

1. rxn24029 | RXN-5.c | Uracil => 2-hydroxy-4-carboxypyrimidine
2. rxn24125 | RXN-6.c | 2-amino-4-carboxypyrimidine => 2-hydroxy-4-carboxypyrimidine
3. rxn24217 | RXN-7.c | L-Serine + H+ + 2-amino-4-carboxypyrimidine => H2O + CO2 + Lathyrine

Name of this MetaCyc pathway: lathyrine biosynthesis
Classes: Non protein Amino Acid Biosynthesis; Nitrogen-Containing Secondary Compound Biosynthesis; Secondary Metabolite Biosynthesis